RPL18A (ribosomal protein L18a)
Signalling relations curated in SPIKE. Organism: Homo sapiens.

Member of: Ribosomal proteins (family); 60S ribosomal complex (complex)
Interacts with: VHL (Y2H) [PMID 17145710]; LPL (IP) [PMID 16169070]; PSTPIP1 (Y2H) [PMID 17145710, 17353931]; TRAF6 (Y2H) [PMID 17145710]; TNK2 (IP) [PMID 16169070]; RPL36 (IP) [PMID 16169070]; TLE5 (IP) [PMID 16169070, 16713569]; RIBC2 (IP) [PMID 16169070]; NEDD4 (IP) [PMID 16169070]; LYAR (IP) [PMID 17353931]; IKBKE (Y2H) [PMID 17145710]; DDX56 (IP) [PMID 17353931]; MAP3K12 (IP) [PMID 16169070]; RTCA (Y2H) [PMID 17145710, 17353931]; MDK (IP) [PMID 16169070, 16713569]; MAGEB2 (Y2H) [PMID 17145710]; GRB2 (Y2H) [PMID 17145710]; CSNK2B (IP) [PMID 16713569]; EIF1B (Y2H) [PMID 17145710]